Chay1997_CalciumConcentration (BioModels BIOMD0000000378)

Organism: Homo sapiens
Publication: PMID 9284334
Annotated as: GO:0061469, GO:0044342, GO:0019722

This a model from the article:
Effects of extracellular calcium on electrical bursting and intracellular and luminal calcium oscillations in insulin secreting pancreatic beta-cells.
Chay TR Biophys J.1997 Sep;73(3):1673-88. 9284334,
Abstract:
The extracellular calcium concentration has interesting effects on bursting of pancreatic beta-cells. The mechanism underlying the extracellular Ca2+ effect is not well understood. By incorporating a low-threshold transient inward current to the store-operated bursting model of Chay, this paper elucidates the role of the extracellular Ca2+ concentration in influencing electrical activity, intracellular Ca2+ concentration, and the luminal Ca2+ concentration in the intracellular Ca2+ store. The possibility that this inward current is a carbachol-sensitive and TTX-insensitive Na+ current discovered by others is discussed. In addition, this paper explains how these three variables respond when various pharmacological agents are applied to the store-operated model.
This model was taken from the CellML repository and automatically converted to SBML.
The original model was:
Chay TR (1997) - version05
The original CellML model was created by:
Lloyd, Catherine, May
The University of Auckland
The Bioengineering Institute

Compartments: Compartment (size 1)

Species
- V_membrane: initial -38.3415
- h: initial 0.214723; GO:0022836
- d: initial 0.00317112; GO:0022836
- n: initial 0.18364; GO:0005251
- Ca_i_cytosolic_calcium: initial 0.695947; CHEBI:29108
- Ca_lum: initial 102.686; CHEBI:29108

Rules and equations
- m_infinity = 1 / (1 + exp((Vm - V_membrane) / Sm))
- i_fast = g_fast * m_infinity^3 * h * (V_membrane - V_fast)
- tau_h = 1 / (lamda_h * (exp((Vh - V_membrane) / (2 * Sh)) + exp((V_membrane - Vh) / (2 * Sh))))
- h_infinity = 1 / (1 + exp((Vh - V_membrane) / Sh))
- tau_d = 1 / (lamda_d * (exp((Vd - V_membrane) / (2 * Sd)) + exp((V_membrane - Vd) / (2 * Sd))))
- f_infinity = K_Ca / (K_Ca + Ca_i_calcium_current_f_gate)
- i_Ca = P_Ca * d * f_infinity * 2 * F * V_membrane / (R * T) * (Ca_o - Ca_i_cytosolic_calcium * exp(2 * F * V_membrane / (R * T))) / (1 - exp(2 * F * V_membrane / (R * T)))
- d_infinity = 1 / (1 + exp((Vd - V_membrane) / Sd))
- i_NS = g_NS * K_NS^2 / (K_NS^2 + Ca_lum^2) * ((V_membrane - VNS) / (1 - exp(0.1 * (VNS - V_membrane))) - 10)
- i_K_dr = g_K_dr * n^4 * (V_membrane - V_K)
- n_infinity = 1 / (1 + exp((Vn - V_membrane) / Sn))
- tau_n = 1 / (lamda_n * (exp((Vn - V_membrane) / (2 * Sn)) + exp((V_membrane - Vn) / (2 * Sn))))
- i_K_ATP = g_K_ATP * (V_membrane - V_K)
- i_K_Ca = g_K_Ca * Ca_i_cytosolic_calcium^3 / (K_Ca^3 + Ca_i_cytosolic_calcium^3) * (V_membrane - V_K)
- i_NaL = g_NaL * (V_membrane - V_Na)
- d(V_membrane)/dt = (-(i_K_dr + i_K_Ca + i_K_ATP + i_fast + i_Ca + i_NS + i_NaL)) / Cm
- d(h)/dt = (h_infinity - h) / tau_h
- d(d)/dt = (d_infinity - d) / tau_d
- d(n)/dt = (n_infinity - n) / tau_n
- d(Ca_i_cytosolic_calcium)/dt = k_rel * (Ca_lum - Ca_i_cytosolic_calcium) - (omega * i_Ca + k_Ca * Ca_i_cytosolic_calcium + k_pump * Ca_i_cytosolic_calcium)
- d(Ca_lum)/dt = (-k_rel) * (Ca_lum - Ca_i_cytosolic_calcium) + k_pump * Ca_i_cytosolic_calcium

Parameters
R = 8314; T = 310; F = 96485; Cm = 1; g_fast = 600; V_fast = 80; Vm = -25; Sm = 9; lamda_h = 12.5; Vh = -48; Sh = -7; K_Ca = 1
P_Ca = 2; Ca_o = 2500; lamda_d = 2.5; Vd = -10; Sd = 5; Ca_i_calcium_current_f_gate (Ca_i) = 1; g_NS = 5; K_NS = 50; VNS = -20; V_K = -75; g_K_dr = 600; lamda_n = 12.5
Vn = -18; Sn = 14; g_K_Ca = 5; g_K_ATP = 2; g_NaL = 0.3; V_Na = 80; k_rel = 0.2; k_Ca = 7; k_pump = 30; omega = 0.2